MNXR199282: acyl-CoA:phytol O-acyltransferase

Reaction: Fatty acid phytyl ester + CoA = phytol + Acyl-CoA
Not balanced or not checked.
Compounds:
- Fatty acid phytyl ester (MNXM1562579; keggC:C22900), C21H39O2*, charge 0, SMILES [*]C(=O)OC/C=C(\C)CCC[C@H](C)CCC[C@H](C)CCCC(C)C
- CoA (MNXM727276; chebi:57287), C21H32N7O16P3S, charge -4, SMILES CC(C)(COP(=O)([O-])OP(=O)([O-])OC[C@H]1O[C@@H](N2C=NC3=C2N=CN=C3N)[C@H](O)[C@@H]1OP(=O)([O-])[O-])[C@@H](O)C(=O)NCCC(=O)NCCS
- phytol (MNXM2712; chebi:17327), C20H40O, charge 0, SMILES C/C(=C\CO)CCC[C@H](C)CCC[C@H](C)CCCC(C)C
- Acyl-CoA (MNXM729259; keggC:C00040), C22H35N7O17P3S*, charge 0, SMILES [*]C(=O)SCCNC(=O)CCNC(=O)[C@H](O)C(C)(C)COP(=O)(O)OP(=O)(O)OC[C@H]1O[C@@H](N2C=NC3=C2N=CN=C3N)[C@H](O)[C@@H]1OP(=O)(O)O
EC numbers: 2.3.1.314 (phytol O-acyltransferase)

The same reaction in each source database:
- KEGG R13298 (acyl-CoA:phytol O-acyltransferase): Acyl-CoA + Phytol <=> Fatty acid phytyl ester + CoA
